Pyridoxal 5'-phosphate salvage in Chromobacterium violaceum (strain ATCC 12472 / DSM 30191 / JCM 1249 / CCUG 213 / NBRC 12614 / NCIMB 9131 / NCTC 9757 / MK)

Class: Cofactor metabolism

Sub-pathway: pyridoxal 5'-phosphate from pyridoxamine 5'-phosphate
Step 1 of 1: Pyridoxine/pyridoxamine 5'-phosphate oxidase, gene pdxH (CV_0059), UniProt Q7P203, EC 1.4.3.5
  pyridoxamine 5'-phosphate + O2 + H2O = pyridoxal 5'-phosphate + H2O2 + NH4(+) [RHEA:15817]
  pyridoxine 5'-phosphate + O2 = pyridoxal 5'-phosphate + H2O2 [RHEA:15149]
  Cofactors: FMN
  Evidence for the pathway: by sequence model

Sub-pathway: pyridoxal 5'-phosphate from pyridoxine 5'-phosphate
Step 1 of 1: Pyridoxine/pyridoxamine 5'-phosphate oxidase, gene pdxH (CV_0059), UniProt Q7P203, EC 1.4.3.5
  pyridoxamine 5'-phosphate + O2 + H2O = pyridoxal 5'-phosphate + H2O2 + NH4(+) [RHEA:15817]
  pyridoxine 5'-phosphate + O2 = pyridoxal 5'-phosphate + H2O2 [RHEA:15149]
  Cofactors: FMN
  Evidence for the pathway: by sequence model
